Relations of Homo sapiens COMT in Comparative Toxicogenomics Database, through Pathway Commons
Gene-to-gene relations here were derived automatically, often by joining two papers through a shared chemical. They need not mean that one gene acts on the other.

COMT catalyses a step that follows the step catalysed by AKR1C3 [PMID 19010312, 20036328, 22285433]; CALY [PMID 10064789, 11160877, 30753204]; CAT [PMID 11160877, 11435997]; CGB3 [PMID 22285433, 22429990]; CGB5 [PMID 22285433, 22429990]; CGB8 [PMID 22285433, 22429990]; CYP19A1 [PMID 9435150, 16024248, 16030167, 16054388, 16569475, 21259292 and 3 more]; CYP2C19 [PMID 9714305, 22285433]; CYP2D6 [PMID 11160877, 26763401]; CYP2E1 [PMID 11160877, 15051535, 24141029, 31870919, 32198085]; DISC1 [PMID 11160877, 26754951]; FSHB [PMID 17028438, 18535249, 22285433, 29273543]; GDNF [PMID 11160877, 12213621]; HMOX1 [PMID 11160877, 18799798]; HSD17B1 [PMID 16054388, 18855374, 22285433]; HSD17B12 [PMID 16166196, 17280614, 17641292, 22285433]; HSD17B2 [PMID 16054388, 22285433]; HSD17B4 [PMID 16054388, 22285433]; HSD17B7 [PMID 16054388, 22285433]; IGF2 [PMID 22285433, 24055520]; SLC18A2 [PMID 11160877, 18533268, 29908239]; SLC22A3 [PMID 1847521, 9830022, 10064789, 11160877, 12883891, 20858707]; SLC29A4 [PMID 10064789, 11160877, 20858707]; SLC6A3 [PMID 1847521, 6693904, 7057187, 7082642, 7703232, 10581325 and 17 more]; SNCA [PMID 11160877, 17131421, 19032594, 22319455, 27026137].
COMT catalyses a step that follows the step catalysed by TGFB1 [PMID 18635743, 22285433]; TNF [PMID 11160877, 14999072, 16030167, 22285433]; TRAP1 [PMID 11160877, 22319455]; VDR [PMID 11160877, 27450565].
COMT catalyses a step that precedes the step catalysed by ABCC3 [PMID 15288375, 35066093]; FLG [PMID 15288375, 30245359]; FSHB [PMID 15288375, 15781295, 18401014, 18635743, 21734263, 23254195 and 3 more]; HSD17B2 [PMID 15377160, 16397246]; PAEP [PMID 15288375, 17649829].
COMT changes the state of ACYP1 [PMID 15288375, 27156127]; ADORA1 [PMID 15288375, 19698761]; AGR2 [PMID 15288375, 20531310]; AGT [PMID 15288375, 19698761]; AHR [PMID 15026081, 15288375, 16489025, 16675542, 20436506, 20631324 and 3 more]; AICDA [PMID 15288375, 19139166]; AKT1 [PMID 15288375, 19435893]; ALB [PMID 11334365, 24141029]; APP [PMID 12182891, 15288375]; AR [PMID 12676605, 14565775, 14751673, 15288375, 15597887, 15994348 and 6 more]; ARF6 [PMID 15288375, 27156127]; ARNT [PMID 15288375, 16675542, 22071320, 22235307, 24299737]; ATP4A [PMID 15288375, 27156127]; BECN1 [PMID 15288375, 21034808]; BID [PMID 12574206, 15288375, 16413991, 19095654, 31278978]; BLOC1S1 [PMID 15288375, 29389661, 32088792]; BRCA1 [PMID 15288375, 16417649, 16489025, 20631324]; BRD8 [PMID 15288375, 29389661, 32088792]; BTRC [PMID 15288375, 26990689]; C2CD3 [PMID 15288375, 27156127]; CACNA1E [PMID 15288375, 23197648]; CACNB3 [PMID 15288375, 23197648]; CAD [PMID 15288375, 16675542]; CAPN1 [PMID 15288375, 24440569]; CARM1 [PMID 15288375, 20360387].
COMT changes the state of CASP3 [PMID 15288375, 15377160, 15615701, 19095654, 19347870, 21732360 and 4 more]; CASP9 [PMID 15288375, 33484789]; CATSPERE [PMID 15288375, 27156127]; CBX3 [PMID 15288375, 27156127]; CCDC158 [PMID 15288375, 27156127]; CCDC47 [PMID 15288375, 27156127]; CCL2 [PMID 10614622, 15288375]; CCN5 [PMID 15288375, 29389661]; CCND1 [PMID 9705214, 15288375, 19838210]; CCNE1 [PMID 15288375, 23624423]; CCNG2 [PMID 15288375, 22596188]; CD58 [PMID 15288375, 27156127]; CDC14A [PMID 15288375, 27156127]; CDK2 [PMID 9705214, 15288375]; CDK4 [PMID 9705214, 15288375]; CDKN1A [PMID 9705214, 15288375, 20696891, 23684557]; CEBPB [PMID 15288375, 17395694]; CHD9 [PMID 15288375, 29389661]; CHRNA3 [PMID 11711029, 15288375]; CHRNA4 [PMID 11517245, 15288375]; CHRNB2 [PMID 11517245, 15288375]; CHRNB4 [PMID 11711029, 15288375]; CNOT1 [PMID 15288375, 29389661]; COG3 [PMID 15288375, 27156127]; CREBBP [PMID 15288375, 16417649, 17872375, 19620290, 19698761, 24771768 and 5 more].
COMT changes the state of CTNNB1 [PMID 15288375, 26990689, 27156127]; CTSD [PMID 2278856, 7498097, 7909315, 8384872, 8385571, 15288375 and 3 more]; CXCL12 [PMID 15288375, 20549624]; CXCL8 [PMID 15288375, 16517565, 19401270]; CYC1 [PMID 15288375, 27156127]; CYP1A1 [PMID 15026081, 15288375, 15837795, 15964790, 16675542, 22235307 and 1 more]; CYP1B1 [PMID 15288375, 19563207, 22071320, 24299737]; CYP2A6 [PMID 15288375, 17646279]; CYP2C9 [PMID 15288375, 21768169]; CYP3A4 [PMID 9047321, 15288375]; DEK [PMID 15288375, 23071688]; DHRS9 [PMID 15288375, 20404318]; DHX30 [PMID 15288375, 29389661]; DNAJA3 [PMID 15288375, 27156127]; DNAJB11 [PMID 15288375, 27156127]; DNMT1 [PMID 15288375, 20631324, 32986415]; DNMT3B [PMID 15288375, 30684530]; DYSF [PMID 15288375, 27156127]; E2F1 [PMID 15288375, 28880708]; EDN1 [PMID 15288375, 21795739]; EFHD2 [PMID 15288375, 27156127]; EFR3A [PMID 15288375, 27156127]; EGFR [PMID 15288375, 31468104]; EIF2S1 [PMID 15288375, 27156127]; ENAH [PMID 15288375, 27156127].
COMT changes the state of EP300 [PMID 15288375, 16489025, 23665804, 24771768, 25088689, 25725483 and 4 more]; ESR1 [PMID 8858116, 9048584, 9168004, 9391166, 9439733, 9460653 and 201 more]; ESR2 [PMID 8650195, 9492041, 10619402, 10964929, 11014220, 11258963 and 60 more]; ESRRG [PMID 15288375, 22935422]; EZH2 [PMID 15288375, 25088689]; FAS [PMID 15288375, 19139166]; FHL2 [PMID 15288375, 15666801]; FLNC [PMID 15288375, 27156127]; FLT1 [PMID 15288375, 19828145]; FOS [PMID 15288375, 17157789]; FOXM1 [PMID 15288375, 20208560]; FOXO1 [PMID 15288375, 21768169]; G6PC1 [PMID 15288375, 21768169]; GH1 [PMID 15288375, 15772906]; GIPC1 [PMID 15288375, 27156127]; GLUD1 [PMID 15288375, 27156127]; GNA12 [PMID 15288375, 27156127]; GNAQ [PMID 15288375, 23665804, 27156127, 29389661, 32088792]; GNB3 [PMID 15288375, 27156127]; GNRH1 [PMID 10566683, 15288375]; GPC4 [PMID 15288375, 27156127]; GPER1 [PMID 15288375, 17088055, 21300668, 25616260, 28858478, 29790728]; GPS2 [PMID 15288375, 19858209]; GREB1 [PMID 15288375, 20068169, 20846786, 23019147, 23583297, 24299737 and 2 more]; GSK3B [PMID 15288375, 26990689].
COMT changes the state of GSN [PMID 15288375, 29389661]; H1-3 [PMID 15288375, 27156127]; H19 [PMID 15288375, 17962382]; HDAC1 [PMID 15288375, 16489025, 30684530]; HELZ2 [PMID 15288375, 29389661, 32088792]; HNF4A [PMID 15288375, 21768169]; HOXA10 [PMID 15236964, 15288375, 15890768]; HOXB9 [PMID 15288375, 27182052]; HOXC6 [PMID 15288375, 25725483]; HR [PMID 15288375, 29389661]; HSD11B1 [PMID 15288375, 25526675]; HSD17B10 [PMID 15288375, 27156127]; HSD17B2 [PMID 15288375, 21972996]; HSDL2 [PMID 15288375, 25526675]; HSF2 [PMID 15288375, 17395694]; HSPA7 [PMID 15288375, 27156127]; HSPB1 [PMID 11174852, 15288375, 19698761]; HSPB8 [PMID 15288375, 22071320, 31614463]; HSPH1 [PMID 15288375, 31614463]; HTR1A [PMID 15288375, 21990073]; IDH3A [PMID 15288375, 27156127]; IGF1 [PMID 15288375, 15809018, 17872375, 19920132]; IGF1R [PMID 15288375, 16024245, 19815064, 23094148]; IGF2 [PMID 15288375, 16037384]; IGFBP1 [PMID 15288375, 20085912].
COMT changes the state of IGFBP2 [PMID 15288375, 15809018]; IGFBP3 [PMID 15288375, 15809018]; IL11 [PMID 15288375, 20074812]; IL12A [PMID 15288375, 20130130]; IL12B [PMID 15288375, 20130130]; IL1B [PMID 15288375, 16934544]; IL1RN [PMID 15288375, 16934544]; IL6 [PMID 12538720, 15288375, 15528032, 15983630, 17266178, 17532054 and 4 more]; ILK [PMID 15288375, 29389661, 32088792]; INF2 [PMID 15288375, 27156127]; INHBA [PMID 15288375, 17636213]; IRS1 [PMID 15288375, 19435893]; ITGB3BP [PMID 15288375, 29389661]; JMJD1C [PMID 15288375, 29389661]; JPT2 [PMID 15288375, 27156127]; JUN [PMID 15288375, 17088408, 17395694]; JUND [PMID 15288375, 23019147]; KARS1 [PMID 15288375, 27156127]; KAT2B [PMID 15288375, 24771768]; KAT5 [PMID 15288375, 29389661, 32088792]; KHDRBS2 [PMID 15288375, 27156127]; KLK3 [PMID 15288375, 15950459]; KLRC1 [PMID 15288375, 17962382]; KLRC3 [PMID 15288375, 17395694]; KMT2B [PMID 15288375, 29389661].
COMT changes the state of KMT2C [PMID 15288375, 25088689, 25725483, 27182052]; KMT2D [PMID 15288375, 25088689, 32088792]; KRT19 [PMID 15288375, 20160136]; KRT28 [PMID 15288375, 27156127]; KRT33B [PMID 15288375, 27156127]; L1CAM-AS1 [PMID 15288375, 27156127]; LCN2 [PMID 15288375, 19698761]; LCOR [PMID 15288375, 23665804, 29389661, 32088792]; LHB [PMID 909588, 3299987, 15288375, 16614383, 17629525]; LHX4 [PMID 15288375, 31614463]; LLGL2 [PMID 15288375, 17962382]; LMNB2 [PMID 15288375, 27156127]; LRRFIP1 [PMID 15288375, 27156127]; MAGOH [PMID 15288375, 27156127]; MAP4K3 [PMID 15288375, 23019147]; MBD2 [PMID 15288375, 20631324, 30684530]; MED1 [PMID 15288375, 15650019, 29389661, 32088792]; MED25 [PMID 15288375, 27273787]; MEN1 [PMID 15288375, 29389661]; MGMT [PMID 15288375, 29389661]; MIR34B [PMID 15288375, 22113133]; MMP1 [PMID 15288375, 17157789]; MMP2 [PMID 15288375, 36142876]; MMP3 [PMID 15288375, 16009159]; MMP7 [PMID 15288375, 16009159].
COMT changes the state of MMP9 [PMID 15288375, 20951759]; MT-ATP6 [PMID 15288375, 21034808]; MTA1 [PMID 15288375, 29389661]; MYC [PMID 15288375, 17157789, 19698761, 23071688]; MYH10 [PMID 15288375, 16901965]; N4BP3 [PMID 15288375, 27156127]; NCOA1 [PMID 10964929, 15236964, 15288375, 15650019, 16489025, 16819505 and 12 more]; NCOA2 [PMID 10964929, 15084758, 15288375, 17395694, 17872375, 19838210 and 7 more]; NCOA3 [PMID 15288375, 17157789, 17395694, 17872375, 17910454, 18997820 and 10 more]; NCOA6 [PMID 15288375, 23665804, 29389661, 32088792]; NCOR1 [PMID 15288375, 17157789, 17872375, 19698761, 19858209, 20696891 and 3 more]; NCOR2 [PMID 15288375, 19698761]; NDUFS3 [PMID 15288375, 27156127]; NELFB [PMID 15288375, 23665804, 29389661, 32088792]; NEMF [PMID 15288375, 27156127]; NFKB1 [PMID 10614622, 15288375]; NFKBIB [PMID 15288375, 29389661, 32088792]; NKD1 [PMID 15288375, 17962382]; NMNAT1 [PMID 15288375, 24771768]; NOTCH1 [PMID 15288375, 19838210]; NR0B1 [PMID 15288375, 29389661, 32088792]; NR0B2 [PMID 15288375, 29389661, 32088792]; NR1I2 [PMID 15288375, 15650019, 16054614, 21291553, 22223399]; NR1I3 [PMID 15288375, 21768169]; NR3C1 [PMID 15288375, 23183181].
COMT changes the state of NRBF2 [PMID 15288375, 29389661]; NRIP1 [PMID 15288375, 22071320, 23383871, 23665804, 29389661, 32088792]; NSD1 [PMID 15288375, 29389661, 32088792]; NTPCR [PMID 15288375, 27156127]; P2RX4 [PMID 15288375, 27156127]; PABPN1 [PMID 15288375, 27156127]; PAK6 [PMID 15288375, 29389661, 32088792]; PAPSS1 [PMID 15288375, 27156127]; PARP1 [PMID 15288375, 21732360, 21990073]; PCK1 [PMID 15288375, 21768169]; PDGFA [PMID 15288375, 15866426]; PDGFB [PMID 15288375, 15866426]; PDK3 [PMID 15288375, 27156127]; PELP1 [PMID 15288375, 23665804, 29389661, 32088792]; PGAM4 [PMID 15288375, 27156127]; PGR [PMID 7414049, 8812239, 15288375, 25752796]; PHB2 [PMID 15288375, 18997820]; PIAS1 [PMID 15288375, 15666801]; PLAT [PMID 3119194, 15288375]; PLEKHG3 [PMID 15288375, 27156127]; PNRC1 [PMID 15288375, 29389661, 32088792]; PNRC2 [PMID 15288375, 23665804]; POLR2A [PMID 15288375, 25725483, 27182052]; POU5F1 [PMID 15288375, 22132214, 27551335]; PPARA [PMID 15288375, 29134746].
COMT changes the state of PPARGC1A [PMID 15288375, 29389661, 32088792]; PPARGC1B [PMID 15288375, 29389661]; PPRC1 [PMID 15288375, 23665804, 29389661, 32088792]; PRAME [PMID 15288375, 23665804, 29389661, 32088792]; PRKCE [PMID 15288375, 31614463]; PRL [PMID 3141044, 9112368, 10652244, 12030773, 15288375, 15811834 and 12 more]; PROX1 [PMID 15288375, 29389661, 32088792]; PSME3 [PMID 15288375, 27156127]; PTGS2 [PMID 15288375, 17872375]; PTHLH [PMID 9790998, 15288375]; PTK2 [PMID 9860891, 11335189, 11583108, 11875334, 12387416, 12402979 and 51 more]; PUF60 [PMID 15288375, 27156127]; RABEP1 [PMID 15288375, 27156127]; RB1 [PMID 15288375, 28880708]; RBBP7 [PMID 15288375, 27156127]; RBL2 [PMID 15288375, 29389661]; RCOR1 [PMID 15288375, 24771768]; RELA [PMID 10614622, 15288375, 24771768]; RFFL [PMID 15288375, 27156127]; RORA [PMID 15288375, 21359227]; SCAND1 [PMID 15288375, 32088792]; SEMG1 [PMID 15288375, 27156127]; SERPINB9 [PMID 14617632, 15288375]; SF1 [PMID 15288375, 27156127]; SHBG [PMID 15081833, 15288375, 15556074, 25349334].
COMT changes the state of SHC1 [PMID 15288375, 16024245, 23094148]; SIN3A [PMID 15288375, 19620290]; SIRT1 [PMID 15288375, 24771768]; SIRT2 [PMID 15288375, 24771768]; SLC25A1 [PMID 15288375, 27156127]; SLC30A9 [PMID 15288375, 23665804, 29389661]; SMC4 [PMID 15288375, 27156127]; SMPDL3B [PMID 15288375, 27156127]; SMYD1 [PMID 15288375, 27156127]; SNRPF [PMID 15288375, 27156127]; SOCS3 [PMID 15288375, 16055089]; SORBS1 [PMID 15288375, 27156127]; SP1 [PMID 15288375, 16675542, 17088408, 23733894]; SPAG1 [PMID 15288375, 27156127]; SPATA13 [PMID 15288375, 17962382]; SPTB [PMID 15288375, 27156127]; SRA1 [PMID 15288375, 34499926]; SRC [PMID 15288375, 31468104]; SRPRB [PMID 15288375, 27156127]; STUB1 [PMID 15288375, 16037132]; SULT1E1 [PMID 15288375, 23959441]; TFF1 [PMID 8168101, 14617632, 15288375, 16972788, 17157789, 17872378 and 10 more]; TFF2 [PMID 15288375, 20696891]; TGFB1 [PMID 15288375, 16403803]; TGFB1I1 [PMID 15288375, 29389661].
COMT changes the state of THEM6 [PMID 15288375, 27156127]; THRAP3 [PMID 15288375, 27156127]; TMEM121B [PMID 15288375, 17962382, 20404318]; TMEM205 [PMID 15288375, 27156127]; TNF [PMID 15288375, 15866426, 32328699]; TOMM70 [PMID 15288375, 27156127]; TP53 [PMID 15288375, 22113133]; TRAF6 [PMID 15288375, 29625166]; TRERF1 [PMID 15288375, 29389661]; TRIM2 [PMID 15288375, 27156127]; TRIM24 [PMID 15288375, 32088792]; TRIP4 [PMID 15288375, 32088792]; TRRAP [PMID 15288375, 23665804, 32088792]; TSC22D3 [PMID 15288375, 23183181]; TSFM [PMID 15288375, 27156127]; TSKU [PMID 15288375, 22071320]; TTF1 [PMID 15288375, 19698761]; TUBB2A [PMID 15288375, 27156127]; TXNRD1 [PMID 15288375, 23665804, 29389661, 32088792]; UBE2I [PMID 15288375, 15666801]; UBE3A [PMID 15288375, 23665804, 29389661]; VDR [PMID 15288375, 17088408]; VEGFA [PMID 15288375, 17289903, 18252963, 19828145, 30851587]; VIM [PMID 15288375, 27156127]; WIPI1 [PMID 15288375, 29389661, 32088792].
COMT changes the state of WWC1 [PMID 15288375, 31614463]; XBP1 [PMID 15288375, 20068169, 25721606]; ZNHIT3 [PMID 15288375, 29389661, 32088792].
COMT controls consumption of (3,4-dihydroxyphenyl)acetic acid [PMID 11160877]; (R)-adrenaline [PMID 10064789, 11160877]; (R)-noradrenaline [PMID 11160877]; 17beta-estradiol [PMID 22285433]; 2-hydroxy-17beta-estradiol [PMID 11160877, 15377160]; 3,4-dihydroxyacetophenone [PMID 11160877]; 3,4-dihydroxybenzoic acid [PMID 8968737, 11160877]; 3,4-dihydroxymandelic acid [PMID 11160877]; 3,4-dihydroxyphenylethyleneglycol [PMID 11160877]; 3-O-methylgallic acid [PMID 11160877]; 3-methoxycatechol [PMID 11160877]; 4-chlorocatechol [PMID 11160877]; 4-hydroxy-17beta-estradiol [PMID 15377160, 18192686]; 4-methylcatechol [PMID 11160877]; 4-nitrocatechol [PMID 11160877]; 5-Hydroxydopamine [PMID 11160877]; L-dopa [PMID 11160877, 23206800]; SKF 38393 [PMID 11160877]; alpha-methyl-L-dopa [PMID 11160877]; benserazide [PMID 11160877]; caffeic acid [PMID 11160877]; carbidopa [PMID 11160877]; catechol [PMID 11160877, 24141029]; dobutamine [PMID 11160877]; dopamine [PMID 11160877].
COMT controls consumption of esculetin [PMID 11160877]; estrogen [PMID 15777990, 15987428]; estrone [PMID 22285433]; isoprenaline [PMID 11160877]; melevodopa [PMID 11160877]; naphthalene-2,3-diol [PMID 11160877]; oxidopamine [PMID 11160877]; pyrogallol [PMID 11160877]; tamoxifen [PMID 15288375]; tetrachlorocatechol [PMID 11160877].
COMT controls expression of ALAS2 [PMID 24141029]; HBB [PMID 24141029]; HMBS [PMID 24141029].
COMT controls production of 17beta-estradiol [PMID 15288375]; 2-methoxy-17beta-estradiol [PMID 15377160]; Metanephrine [PMID 22569243]; guaiacol [PMID 24141029]; homovanillic acid [PMID 1847521, 13416264].
COMT has its expression controlled by TNF; VDR [PMID 27450565].
COMT has its state changed by ADIPOQ [PMID 19081562, 30684530]; AKR1C3 [PMID 19010312, 20036328, 30684530]; BMP15 [PMID 22366471, 30684530]; BMP2 [PMID 23313114, 30684530]; CD247 [PMID 24792400, 27450565]; CD28 [PMID 24792400, 27450565]; CD3D [PMID 24792400, 27450565]; CD3E [PMID 24792400, 27450565]; CD3G [PMID 24792400, 27450565]; CGA [PMID 19501113, 20378682, 22451503, 30684530]; CGB3 [PMID 8263139, 18191855, 19368227, 20130263, 22429990, 22461451 and 2 more]; CGB5 [PMID 8263139, 18191855, 19368227, 20130263, 22429990, 22461451 and 2 more]; CGB8 [PMID 8263139, 18191855, 19368227, 20130263, 22429990, 22461451 and 2 more]; CYP19A1 [PMID 9435150, 16024248, 16030167, 16054388, 16569475, 21259292 and 4 more]; CYP1A1 [PMID 30684530, 31374317]; CYP1A2 [PMID 12814970, 30684530]; CYP1B1 [PMID 15479032, 30684530]; CYP27B1 [PMID 16494812, 21542014, 26704532, 27450565]; CYP2C19 [PMID 9714305, 30684530]; ESR1 [PMID 16061840, 30684530]; ESRRA [PMID 20351196, 30684530]; FGF23 [PMID 15264182, 15917335, 16020653, 27450565]; FGF8 [PMID 30684530]; FGF9 [PMID 22798350, 30684530]; FSHB [PMID 8263139, 17028438, 18535249, 19081562, 19501113, 22067323 and 12 more].
COMT has its state changed by GC [PMID 6894152, 27450565]; GDF9 [PMID 22366471, 30684530]; HSD17B1 [PMID 16054388, 18855374, 30684530]; HSD17B12 [PMID 16166196, 17280614, 17641292, 30684530]; HSD17B2 [PMID 16054388, 30684530]; HSD17B4 [PMID 16054388, 30684530]; HSD17B7 [PMID 16054388, 30684530]; IGF1 [PMID 17656051, 19081562, 21239528, 21315524, 22798350, 23152920 and 2 more]; IGF2 [PMID 24055520, 30684530]; LHB [PMID 8263139, 19394185, 23433069, 30684530]; NAMPT [PMID 23315983, 30684530]; PRL [PMID 2943108, 12650681, 30684530]; PTH [PMID 15891005, 27450565]; SLC22A6 [PMID 21244849, 30684530]; SULT1E1 [PMID 30684530]; TGFB1 [PMID 18635743, 30684530]; TNF [PMID 16030167, 30684530].
COMT is affected by 17beta-estradiol [PMID 18192686, 18497090, 24040167, 30684530, 31646340, 32145629]; 2,2',4,4'-Tetrabromodiphenyl ether [PMID 31675489]; 2,4,6-tribromophenol [PMID 31675489]; 2,4-dibromophenyl 2,4,6-tribromophenyl ether [PMID 31675489]; 3,3',5,5'-tetrabromobisphenol A [PMID 31675489]; 4-hydroxynon-2-enal [PMID 12419474]; 5-aza-2'-deoxycytidine [PMID 30684530]; Aflatoxin B2 alpha [PMID 30157460]; Bisphenol B [PMID 34186270]; Butylbenzyl phthalate [PMID 24040167]; FR900359 [PMID 37730182]; N-methyl-4-phenylpyridinium; Oleacein [PMID 30935952]; Resveratrol [PMID 19167446]; U0126 [PMID 12710931]; aflatoxin B1 [PMID 30157460]; all-trans-retinoic acid [PMID 21934132]; alpha-methyl-L-dopa [PMID 7053299]; aminoglutethimide [PMID 26102013]; amphotericin B [PMID 28534445]; anthracene [PMID 28710019]; aristolochic acid A [PMID 33212167]; arsenite(3-) [PMID 31646340]; bathocuproine disulfonic acid [PMID 15477007]; benzo[a]pyrene [PMID 27901495, 30157460].
COMT is affected by benzo[e]pyrene [PMID 30157460]; bis(2-ethylhexyl) phthalate [PMID 31163220]; bisphenol A [PMID 24040167, 24214726, 26186136, 31675489, 32145629, 32387340 and 2 more]; bisphenol F [PMID 34186270]; butyric acid [PMID 30439556]; cadmium atom [PMID 31646340]; calcitriol [PMID 27450565]; carbonyl cyanide p-trifluoromethoxyphenylhydrazone [PMID 14975680]; cobalt dichloride [PMID 19320972, 19376846]; coumestrol [PMID 19167446]; daidzein [PMID 18192686, 18497090]; decabromodiphenyl ether [PMID 31675489]; deguelin [PMID 33512557]; dibutyl phthalate [PMID 24040167]; diuron [PMID 21551480, 35967413]; enilconazole [PMID 32201337]; entacapone [PMID 10762340, 11244274, 11498717, 12588639, 15502970, 15566291 and 7 more]; estrogen [PMID 17138778]; fenbuconazole [PMID 15942997]; fingolimod hydrochloride [PMID 29654831]; fluoranthene [PMID 28710019]; fulvestrant [PMID 18192686, 18497090, 24040167, 31646340]; genistein [PMID 18192686, 18497090, 30684530]; hexachlorobenzene [PMID 24365113]; hydrogen peroxide [PMID 12419474, 18951874, 34581912].
COMT is affected by ionomycin [PMID 15477007]; ivermectin [PMID 32959892]; lactacystin [PMID 17138778]; lamivudine [PMID 15784690]; megestrol acetate [PMID 16939895]; methapyrilene [PMID 30157460]; naphthalene [PMID 28710019]; nickel sulfate [PMID 18651567]; okadaic acid [PMID 19397276]; pentachlorobenzene [PMID 24365113]; perfluorooctane-1-sulfonic acid [PMID 33772556]; perfluorooctanoic acid [PMID 33772556]; phenanthrene [PMID 28710019]; phorbol 13-acetate 12-myristate [PMID 15477007]; polycyclic arene [PMID 28710019]; potassium dichromate [PMID 18332044]; progesterone [PMID 17138778]; pyrene [PMID 28710019]; pyrrolidine dithiocarbamate [PMID 15477007]; rotenone [PMID 33512557]; sulforaphane [PMID 30684530]; sunitinib [PMID 31533062]; tert-butyl hydroperoxide [PMID 12419474]; tolcapone [PMID 1847521, 1977408, 2089102, 6693904, 7082642, 7703232 and 16 more]; trichostatin A [PMID 30684530].
COMT is affected by valproic acid [PMID 25979313, 28001369, 29154799]; zidovudine [PMID 15784690].
COMT is in a complex with DNMT3B; EP300; HDAC1; MBD2; VDR.